pax7a (ZFIN:ZDB-GENE-990415-201)
GO-CAM causal activity model. Organism: Danio rerio.

Annotated activities:
- pax7a acts causally upstream of or within regulation of xanthophore differentiation [genetic interaction: PMID 27053658]
- pax7a acts causally upstream of or within developmental pigmentation [mutant phenotype: PMID 18417109]
- pax7a acts causally upstream of or within wound healing [genetic interaction: PMID 28279710]
Other statements:
- pax7a (located in nucleus) [direct assay: PMID 18417109]